MNXR167927: reaction in the MetaNetX namespace

Reaction: hexadecanoate + 2-(4Z,7Z,10Z,13Z,16Z,19Z-docosahexaenoyl)-sn-glycero-3-phosphocholine + H(+) = 1-hexadecanoyl-2-(4Z,7Z,10Z,13Z,16Z,19Z-docosahexaenoyl)-sn-glycero-3-phosphocholine + H2O
Mass and charge balanced.
Compounds:
- hexadecanoate (MNXM108; chebi:7896), C16H31O2, charge -1, SMILES CCCCCCCCCCCCCCCC(=O)[O-]
- 2-(4Z,7Z,10Z,13Z,16Z,19Z-docosahexaenoyl)-sn-glycero-3-phosphocholine (MNXM146057; chebi:76085), C30H50NO7P, charge 0, SMILES CC/C=C\C/C=C\C/C=C\C/C=C\C/C=C\C/C=C\CCC(=O)O[C@H](CO)COP(=O)([O-])OCC[N+](C)(C)C
- H(+) (MNXM1; mnx:PROTON), H, charge 1, SMILES [H+]
- 1-hexadecanoyl-2-(4Z,7Z,10Z,13Z,16Z,19Z-docosahexaenoyl)-sn-glycero-3-phosphocholine (MNXM69346; chebi:74963), C46H80NO8P, charge 0, SMILES CC/C=C\C/C=C\C/C=C\C/C=C\C/C=C\C/C=C\CCC(=O)O[C@H](COC(=O)CCCCCCCCCCCCCCC)COP(=O)([O-])OCC[N+](C)(C)C
- H2O (WATER; mnx:WATER), H2O, charge 0, SMILES [H]O[H]

The same reaction in each source database:
- Rhea 41063: 1-hexadecanoyl-2-(4Z,7Z,10Z,13Z,16Z,19Z-docosahexaenoyl)-sn-glycero-3-phosphocholine + H2O = 2-(4Z,7Z,10Z,13Z,16Z,19Z-docosahexaenoyl)-sn-glycero-3-phosphocholine + hexadecanoate + H(+)
